Schematic diagram about the central role of co-treatment with Beta-elemene and cetuximab in ferroptosis induction and migration inhibition
Combinative treatment of β-elemene and cetuximab is sensitive to KRAS mutant colorectal cancer cells by inducing ferroptosis and inhibiting epithelial-mesenchymal transformation. Peng Chen, et al. Theranostics. 2020;10(11):5107-5119. PMC7163451, F8

A schematic diagram about the central role of co-treatment with β-elemene and cetuximab in ferroptosis induction and migration inhibition. Combinative treatment of β-elemene and cetuximab is sensitive to KRAS mutant CRC cells by inducing ferroptosis in both GPX4-dependent and GPX4-independent pathway and suppressing cancer migration by regulating EMT.

Text mining of the figure suggests these Homo sapiens genes: STEAP3, GPX4, TF, SLC40A1, SLC7A11, SLC3A2
